Organism: Homo sapiens
EC: 2.7.1.164

Reactions catalysed:
L-Seryl-tRNA(Sec) => O-Phosphoseryl-tRNA(Sec)

Function:
Specifically phosphorylates seryl-tRNA(Sec) to O- phosphoseryl-tRNA(Sec), an activated intermediate for selenocysteine biosynthesis

Enzyme or complex: L-seryl-tRNA(Sec) kinase (PSTK, UniProt Q8IV42)